Ligand: FLRT3
Organism: Homo sapiens
Protein name: Leucine-rich repeat transmembrane protein FLRT3

Receptors in cell-cell communication lists:
ADGRL3 (Adhesion G protein-coupled receptor L3): listed by CellChatDB v2, CellPhoneDB v5, ConnectomeDB2025, ICELLNET v2, NicheNet v1, OmniPath ligrecextra; ADGRL signalling; cell-cell contact; Signaling by Fibronectin; ligand-receptor; Adhesion GPCR; predicted; PMID 25728924, 34022279, 27091502, 35907405, 29100073, 31354411, 22405201, 30477585, 36746957, 26235030
ADGRL2 (Adhesion G protein-coupled receptor L2): listed by CellChatDB v2, CellPhoneDB v5, ICELLNET v2, OmniPath ligrecextra; ADGRL signalling; cell-cell contact; Signaling by Fibronectin; ligand-receptor; Adhesion GPCR; PMID 25728924, 34022279, 27091502, 35907405, 29100073, 31354411, 24273166
UNC5B (Netrin receptor UNC5B): listed by CellChatDB v2, Cellinker (via LIANA), ConnectomeDB2025, NicheNet v2; UNC5 signalling; cell-cell contact; inferred from the human pair; PMID 27091502, 21673655, 26633812
UNC5D (Netrin receptor UNC5D): listed by CellChatDB v2, Cellinker (via LIANA), ConnectomeDB2025, NicheNet v2; UNC5 signalling; cell-cell contact; inferred from the human pair; PMID 27091502, 21673655, 26633812
ADGRL1 (Adhesion G protein-coupled receptor L1): listed by CellChatDB v2, ConnectomeDB2025, ICELLNET v2; ADGRL signalling; cell-cell contact; Adhesion GPCR; PMID 25728924, 34022279, 27091502, 35907405, 22405201, 30477585, 24273166
UNC5A (Netrin receptor UNC5A): listed by CellChatDB v2, Cellinker (via LIANA), NicheNet v2; UNC5 signalling; cell-cell contact; PMID 27091502
UNC5C (Netrin receptor UNC5C): listed by CellChatDB v2, ConnectomeDB2025, NicheNet v2; UNC5 signalling; cell-cell contact; inferred from the human pair; PMID 27091502, 26633812
FLRT3 (Leucine-rich repeat transmembrane protein FLRT3): listed by CellChatDB v2, ConnectomeDB2025; FLRT signalling; cell-cell contact; inferred from the human pair; PMID 27091502, 16440004, 25374360
FGFR1 (Fibroblast growth factor receptor 1): listed by NicheNet v1; predicted